Curated chemical-gene interactions, Comparative Toxicogenomics Database
Organism: Caenorhabditis elegans

The compound results in decreased expression of mRNA:
- fer-1, puf-8, spe-10, spe-15, swm-1, try-5 (PMID 32839910)

The compound results in increased expression of mRNA:
- spe-17, spe-6, wee-1.3 (PMID 32839910)

The compound results in decreased expression of protein:
- gcy-5 (PMID 25412474)

Effects on cell and tissue processes:
- the compound results in decreased chemotaxis (PMID 25412474)
- the compound results in decreased locomotory behavior (PMID 25412474)
- the compound affects mitotic cell cycle, in Germ Cells (PMID 32839910)
- the compound affects regulation of brood size (PMID 32839910)
- the compound results in decreased spermatid development, in Germ Cells (PMID 32839910)

Compound: perfluorooctane sulfonic acid (MeSH C076994)
